MNXR136591: aldose 1-epimerase

Reaction: alpha-lactose (MNXM1104434) = beta-lactose (MNXM734837)
Mass and charge balanced.
Compounds:
- alpha-lactose (MNXM1104434; chebi:36219), C12H22O11, charge 0, SMILES OC[C@H]1O[C@@H](O[C@H]2[C@H](O)[C@@H](O)[C@@H](O)O[C@@H]2CO)[C@H](O)[C@@H](O)[C@H]1O
- beta-lactose (MNXM734837; chebi:36218), C12H22O11, charge 0, SMILES OC[C@H]1O[C@@H](O[C@H]2[C@H](O)[C@@H](O)[C@H](O)O[C@@H]2CO)[C@H](O)[C@@H](O)[C@H]1O

The same reaction in each source database:
- ModelSEED rxn11290 (aldose 1-epimerase; rll_458): LACT = beta-Lactose
